Organism: Mus musculus

Receptors in cell-cell communication lists:
Cd47 (Leukocyte surface antigen CD47): listed by Baccin 2020, Cain 2020, CellChatDB v2, LIANA mouse consensus, NicheNet v1, Skelly 2018; THBS signalling; ecm-receptor; KEGG: mmu04512; ecm ligand; curators' verdict: correct; PMID 8550562
Notch3 (Neurogenic locus notch homolog protein 3): listed by Baccin 2020, Cain 2020, CellTalkDB, LIANA mouse consensus, OmniPath ligrecextra, Skelly 2018; ecm ligand; curators' verdict: correct; PMID 19147503
Itga6 (Integrin alpha-6): listed by Cain 2020, ConnectomeDB2025, LIANA mouse consensus, OmniPath ligrecextra, Skelly 2018; inferred from the human pair; stimulation; PMID 12909644
Cd36 (Platelet glycoprotein 4): listed by CellChatDB v2, ConnectomeDB2025, LIANA mouse consensus, OmniPath ligrecextra; THBS signalling; ecm-receptor; KEGG: mmu04512; inferred from the human pair; stimulation; PMID 20714802
Itga4 (Integrin alpha-4): listed by Cain 2020, ConnectomeDB2025, LIANA mouse consensus, Skelly 2018; inferred from the human pair; PMID 14699013
Itgb1 (Integrin beta-1): listed by Cain 2020, ConnectomeDB2025, OmniPath ligrecextra, Skelly 2018; inferred from the human pair; stimulation; PMID 12909644, 14699013, 15292271
Notch4 (Neurogenic locus notch homolog protein 4): listed by Cain 2020, LIANA mouse consensus, OmniPath ligrecextra, Skelly 2018; PMID 32196115
Sdc1 (Syndecan-1): listed by CellChatDB v2, LIANA mouse consensus, OmniPath ligrecextra; THBS signalling; ecm-receptor; KEGG: mmu04512; stimulation; PMID 1969657
Itga3+Itgb1: listed by CellChatDB v2, LIANA mouse consensus; THBS signalling; ecm-receptor; KEGG: mmu04512
Itgav+Itgb3: listed by CellChatDB v2, LIANA mouse consensus; THBS signalling; ecm-receptor; KEGG: mmu04512
Sdc4 (Syndecan-4): listed by CellChatDB v2, OmniPath ligrecextra; THBS signalling; ecm-receptor; KEGG: mmu04512; stimulation
A0A2R8W6P0: listed by OmniPath ligrecextra; stimulation; PMID 8550562
Itgb3 (Integrin beta-3): listed by OmniPath ligrecextra; stimulation; PMID 32196115
Lrp1 (Prolow-density lipoprotein receptor-related protein 1): listed by NicheNet v1; predicted
Q792F9: listed by OmniPath ligrecextra; stimulation; PMID 14699013

Ligand: Thbs2
Protein name: Thrombospondin-2